MNXR157716: Galactolipid galactosyltransferase(18:1(9Z)/16:1(9Z))

Reaction: 1,2-Diacyl-sn-glycerol(14:0/16:2(9Z,12Z)) (MNXM1091500) + Digalactosyldiacylglycerol (1-(9Z)-octadecenoyl,2-(9Z)-hexadecenoyl, 18:1(9Z)/16:1(9Z)) (MNXM146384) = 1,2-Diacyl-3-O-galactosyl-sn-glycerol(14:0/16:2(9Z,12Z)) (MNXM1093364) + Monogalactosyldiacylglycerol (1-(9Z)-octadecenoyl,2-(9Z)-hexadecenoyl, 18:1(9Z)/16:1(9Z)) (MNXM147159)
Not balanced or not checked.
Compounds:
- 1,2-Diacyl-sn-glycerol(14:0/16:2(9Z,12Z)) (MNXM1091500; biggM:12dgr140162n4)
- Digalactosyldiacylglycerol (1-(9Z)-octadecenoyl,2-(9Z)-hexadecenoyl, 18:1(9Z)/16:1(9Z)) (MNXM146384; biggM:dgdg1819Z1619Z)
- 1,2-Diacyl-3-O-galactosyl-sn-glycerol(14:0/16:2(9Z,12Z)) (MNXM1093364; biggM:mgdg140162n4)
- Monogalactosyldiacylglycerol (1-(9Z)-octadecenoyl,2-(9Z)-hexadecenoyl, 18:1(9Z)/16:1(9Z)) (MNXM147159; biggM:mgdg1819Z1619Z)

The same reaction in each source database:
- BiGG GGGT_OLE_HDE_9_h (Galactolipid galactosyltransferase(18:1(9Z)/16:1(9Z))): Digalactosyldiacylglycerol (1-(9Z)-octadecenoyl,2-(9Z)-hexadecenoyl, 18:1(9Z)/16:1(9Z)) + 1,2-Diacyl-sn-glycerol(14:0/16:2(9Z,12Z)) = Monogalactosyldiacylglycerol (1-(9Z)-octadecenoyl,2-(9Z)-hexadecenoyl, 18:1(9Z)/16:1(9Z)) + 1,2-Diacyl-3-O-galactosyl-sn-glycerol(14:0/16:2(9Z,12Z))
